Reaction: D-Glucose 1-phosphate + Glycogen <-> Phosphate + Glycogen (SABIO-RK)

Oryctolagus cuniculus: phosphorylase (EC 2.4.1.1).
  - Glycogen + D-Glucose 1-phosphate => Phosphate + Glycogen; rate law Mixed competitive inhibition; pH 6.8, 30 °C; Ki(alpha-Cyclodextrin) 0.0471 ± 0.0051 M, concentration(D-Glucose 1-phosphate) 0.004 M, concentration(alpha-Cyclodextrin) 0.0094 M, concentration(Glycogen) 0.0002 to 0.0005
Oryctolagus cuniculus: phosphorylase (EC 2.4.1.1), PYGM (P00489). Source: The binding of beta- and gamma-cyclodextrins to glycogen phosphorylase b: kinetic and crystallographic studies (PMID 12930991).
  - Glycogen + D-Glucose 1-phosphate => Phosphate + Glycogen; tissue muscle; inhibited by beta-Cyclodextrin; rate law Mixed competitive inhibition; pH 6.8, 30 °C; concentration(beta-Cyclodextrin) 0.0094 M, Ki(beta-Cyclodextrin) 0.0141 ± 0.0037 M, concentration(D-Glucose 1-phosphate) 0.004 M, concentration(Glycogen) 0.0002 to 0.0005
  - Glycogen + D-Glucose 1-phosphate => Glycogen + Phosphate; tissue muscle; inhibited by gamma-Cyclodextrin; rate law Mixed competitive inhibition; pH 6.8, 30 °C; concentration(Glycogen) 0.0002 to 0.0005, Ki(gamma-Cyclodextrin) 0.0074 ± 0.0013 M, concentration(gamma-Cyclodextrin) 0.0047 to 0.014 M, concentration(D-Glucose 1-phosphate) 0.004 M, Vmax 0.002457 ± 0.0002283 mol s^-1 g^-1, Km(Glycogen) 0.00023 ± 6e-05
Zea mays: phosphorylase (EC 2.4.1.1).
  - D-Glucose 1-phosphate + Glycogen => Phosphate + Glycogen; rate law Michaelis-Menten; pH 6, 37 °C; Km(Glycogen) 0.45 mg/ml, Vmax 1.05e-05 mol s^-1 g^-1, concentration(D-Glucose 1-phosphate) 0.02 M, concentration(Glycogen) 0 to 7 mg/ml